A human signalling or metabolic network element (an asterisk marks a variant)

[Definition]
EREG* -> EGFR -> PI3K -> PIP3 -> AKT -> S6K

[Steps]
Step 1: EREG* activates EGFR.
Step 2: EGFR activates PI3K (PIK3CA, PIK3CB, PIK3CD).
Step 3: PI3K leads to PIP3 (Phosphatidylinositol-3, 4, 5-trisphosphate).
Step 4: PIP3 activates AKT (AKT1, AKT2, AKT3).
Step 5: AKT activates S6K (RPS6KB1, RPS6KB2).

[Variants]
2069v1 (EREG*)  EREG overexpression

[Metabolites]
Phosphatidylinositol-3,4,5-trisphosphate (C05981)

[Genes]
EREG; epiregulin (GeneID 2069)
EGFR; epidermal growth factor receptor (GeneID 1956)
PIK3CA; phosphatidylinositol-4,5-bisphosphate 3-kinase catalytic subunit alpha (GeneID 5290)
PIK3CB; phosphatidylinositol-4,5-bisphosphate 3-kinase catalytic subunit beta (GeneID 5291)
PIK3CD; phosphatidylinositol-4,5-bisphosphate 3-kinase catalytic subunit delta (GeneID 5293)
AKT1; AKT serine/threonine kinase 1 (GeneID 207)
AKT2; AKT serine/threonine kinase 2 (GeneID 208)
AKT3; AKT serine/threonine kinase 3 (GeneID 10000)
RPS6KB1; ribosomal protein S6 kinase B1 (GeneID 6198)
RPS6KB2; ribosomal protein S6 kinase B2 (GeneID 6199)

Name of this network: EREG-overexpression to PI3K signaling pathway
KEGG network element N00283, Homo sapiens
Type: Variant

[Network maps]
Colorectal cancer (nt06260)
PI3K signaling (cancer) (nt06214)

[Pathways]
Colorectal cancer (hsa05210)

[Diseases]
Colorectal cancer (H00020)

[References]
Dasari A and Messersmith WA. New strategies in colorectal cancer: biomarkers of response to epidermal growth factor receptor monoclonal antibodies and potential therapeutic targets in phosphoinositide 3-kinase and mitogen-activated protein kinase pathways. Clin Cancer Res 16:3811-8 (2010) doi:10.1158/1078-0432.CCR-09-2283
Hutchinson RA et al. Epidermal growth factor receptor immunohistochemistry: new opportunities in metastatic colorectal cancer. J Transl Med 13:217 (2015) doi:10.1186/s12967-015-0531-z
Yarom N and Jonker DJ. The role of the epidermal growth factor receptor in the mechanism and treatment of colorectal cancer. Discov Med 11:95-105 (2011)
